Curated chemical-gene interactions, Comparative Toxicogenomics Database
Organism: Mus musculus

The compound results in increased expression of protein:
- Foxp3 (PMID 19109157)

Compound: Procainamide (MeSH D011342)
